# (S)-2,3-epoxysqualene mutase [cyclizing, (17Z)-protosta-17(20),24-dien-3beta-ol-forming]
KEGG reaction R09689

[Equation]
(S)-2,3-Epoxysqualene <=> Protostadienol

[Compounds]
  (S)-2,3-Epoxysqualene (C01054, C30H50O)
  Protostadienol (C19820, C30H50O)

[Substrate-product pairs]
  (S)-2,3-Epoxysqualene / Protostadienol (RC02604)

[Pathways]
  Sesquiterpenoid and triterpenoid biosynthesis (map00909)

[Enzymes]
  protostadienol synthase (EC 5.4.99.32)

[Orthologs]
  protostadienol synthase (PDSA, HELA, K15811)

[Cross-references]
  RHEA: 30990
